Alanine and Aspartate Metabolism in an unnamed organism
Subsystem of Thomas2014 - The effect of aspirin resistance on platelet metabolism (constraint-based modelling) (BioModels MODEL1401290000), a genome-scale metabolic model of an unnamed organism. It holds 5 reactions and 5 genes.

1. argininosuccinate synthase (ARGSS), EC 6.3.4.5
   L-Citrulline cytosol + ATP cytosol + L-Aspartate cytosol → Diphosphate cytosol + N(omega)-(L-Arginino)succinate cytosol + H+ cytosol + AMP cytosol  (cytosol)
   Genes: 445

2. argininosuccinate lyase (ARGSL), EC 4.3.2.1
   N(omega)-(L-Arginino)succinate cytosol ⇌ Fumarate cytosol + L-Arginine cytosol  (cytosol)
   Genes: 435

3. L-asparaginase (mitochondrial) (ASNNm), EC 3.5.1.1, 3.5.1.38, 3.5.5.4
   H2O mitochondria + L-Asparagine mitochondria → Ammonium mitochondria + L-Aspartate mitochondria  (mitochondrion)
   Genes: 80150

4. aspartate transaminase (ASPTAm), EC 2.6.1.1
   2-Oxoglutarate mitochondria + L-Aspartate mitochondria ⇌ L-Glutamate mitochondria + Oxaloacetate mitochondria  (mitochondrion)
   Genes: 2806

5. aspartate transaminase (ASPTA), EC 2.6.1.1
   L-Aspartate cytosol + 2-Oxoglutarate cytosol ⇌ L-Glutamate cytosol + Oxaloacetate cytosol  (cytosol)
   Genes: 2805